MNXR140273: RXN-12708.c

Reaction: (22E)-3-oxochola-4,22-dien-24-oyl-CoA (MNXM722941) + H2O (WATER) = 22-hydroxy-3-oxochol-4-en-24-oyl-CoA (MNXM9905)
Mass and charge balanced.
Compounds:
- (22E)-3-oxochola-4,22-dien-24-oyl-CoA (MNXM722941; chebi:136759), C45H64N7O18P3S, charge -4, SMILES C[C@H](/C=C/C(=O)SCCNC(=O)CCNC(=O)[C@H](O)C(C)(C)COP(=O)([O-])OP(=O)([O-])OC[C@H]1O[C@@H](N2C=NC3=C2N=CN=C3N)[C@H](O)[C@@H]1OP(=O)([O-])[O-])[C@H]1CC[C@H]2[C@@H]3CCC4=CC(=O)CC[C@]4(C)[C@H]3CC[C@]12C
- H2O (WATER; mnx:WATER), H2O, charge 0, SMILES [H]O[H]
- 22-hydroxy-3-oxochol-4-en-24-oyl-CoA (MNXM9905; metacycM:CPD-13698), C45H66N7O19P3S, charge -4, SMILES C[C@H](C(O)CC(=O)SCCNC(=O)CCNC(=O)[C@H](O)C(C)(C)COP(=O)([O-])OP(=O)([O-])OC[C@H]1O[C@@H](N2C=NC3=C2N=CN=C3N)[C@H](O)[C@@H]1OP(=O)([O-])[O-])[C@H]1CC[C@H]2[C@@H]3CCC4=CC(=O)CC[C@]4(C)[C@H]3CC[C@]12C
EC numbers: 4.2.1; 4.2.1.-

The same reaction in each source database:
- MetaCyc RXN-12708: 22-hydroxy-3-oxochol-4-en-24-oyl-CoA <= 3-oxochol-4,22-dien-24-oyl-CoA + H2O
- ModelSEED rxn23124 (RXN-12708.c): 22-hydroxy-3-oxochol-4-en-24-oyl-CoA = H2O + 3-oxochol-4,22-dien-24-oyl-CoA
